A KEGG ortholog group

## Functional classification
  KEGG Orthology (KO) > Brite Hierarchies > Protein families: signaling and cellular processes > Domain-containing proteins not elsewhere classified
  Domain-containing proteins not elsewhere classified > Other domain-containing proteins > Tubby family proteins

This ortholog is tubby-related protein 4.
KEGG ortholog K24720
Symbol: TULP4

## Genes in model organisms
  Homo sapiens (human): TULP4
  Mus musculus (house mouse): Tulp4
  Drosophila melanogaster (fruit fly): Tusp
  Caenorhabditis elegans (nematode): tub-2
  Rattus norvegicus (rat): Tulp4
  Danio rerio (zebrafish): tulp4a, tulp4b

## References
  Li QZ et al. Molecular cloning and characterization of the mouse and human TUSP gene, a novel member of the tubby superfamily. Gene 273:275-84 (2001) doi:10.1016/s0378-1119(01)00582-0
